2-(2-aminoethyl)pyridine
Canis lupus familiaris, Comparative Toxicogenomics Database, MeSH C006183

Effects on cell and tissue processes:
- 2-(2-aminoethyl)pyridine results in decreased regulation of blood pressure, in Blood Vessels (PMID 44456)
- Penicillamine promotes the reaction [2-(2-aminoethyl)pyridine results in decreased regulation of blood pressure], in Blood Vessels (PMID 44456)
